phenylalanyl-prolyl-arginine methyl chloride
Homo sapiens, Comparative Toxicogenomics Database, MeSH C020924

Interactions in context:
- phenylalanyl-prolyl-arginine methyl chloride inhibits the reaction [F2 protein results in increased expression of FOS mRNA] (PMID 18597608)
- phenylalanyl-prolyl-arginine methyl chloride inhibits the reaction [F2 protein results in increased expression of MYC mRNA] (PMID 18597608)
